OptFlux repository model iLB1027: Cysteine metabolism;Sulfur metabolism
Organism: an organism that the file does not name
1 reaction and 1 gene.
The model file names no subsystems; reactions are grouped by the subsystem or pathway that their identifiers have in BiGG, VMH, KEGG or MetaCyc, so a group may be only a fragment of its pathway.

1. Serine O-acetyltransferase, EC 2.3.1.30
   L-Serine + Acetyl-CoA → O-Acetyl-L-serine + CoA  (chloroplast)
   Genes: G_306306